SOS1 (Homo sapiens): relations recorded in PhosphoSitePlus

SOS1 has its phosphorylation controlled by MAPK1 [PMID 7739560, 8816480, 21983960, 22617229, 22827337, 23186163 and 7 more]; RPS6KA1 [PMID 16964243, 18669648, 19651622, 20363803, 21406692, 21712546 and 13 more].